Organism: Homo sapiens
Source: OmniPath curated transcription factor targets

Targets, with the resources that list them (1):
- PPARGC1A (PPARG coactivator 1 alpha): TRRUST; PMID 10893434

Transcription factor: CRTC1 (CREB regulated transcription coactivator 1)
